EC 1.97.1.12: photosystem I

Reaction catalysed:
- reduced [plastocyanin] + hnu + oxidized [2Fe-2S]-[ferredoxin] = oxidized [plastocyanin] + reduced [2Fe-2S]-[ferredoxin]
Comments:
- Contains chlorophyll, phylloquinones, carotenoids and [4Fe-4S] clusters.
- Cytochrome c6 can act as an alternative electron donor, and flavodoxin as an alternative acceptor in some species.
Class: Oxidoreductases (EC 1.-.-.-) > Other oxidoreductases (EC 1.97.-.-) > Other oxidoreductases (EC 1.97.1.-)
Rhea reactions: reduced [plastocyanin] + hnu + oxidized [2Fe-2S]-[ferredoxin] = oxidized [plastocyanin] + reduced [2Fe-2S]-[ferredoxin] (RHEA:30407)
Cofactors recorded on its proteins: [4Fe-4S] cluster (164)

Swiss-Prot proteins (457 in 184 organisms):
- Acaryochloris marina (strain MBIC 11017): psaA (B0C474), psaC (B0CB42)
- Acorus calamus (Sweet flag): psaA (Q3V534), psaB (Q3V535), psaC (Q3V4Y3)
- Adiantum capillus-veneris (Maidenhair fern): psaA (Q9MUJ3), psaB (Q85FM0), psaC (Q85FH4)
- Aegilops tauschii (Tausch's goatgrass) (Aegilops squarrosa): psaC (A1YV25)
- Aethionema cordifolium (Lebanon stonecress): psaA (A4QJB5), psaB (A4QJB4), psaC (A4QJG7)
- Aethionema grandiflorum (Persian stone-cress): psaA (A4QJJ9), psaB (A4QJJ8), psaC (A4QJQ1)
- Agrostis stolonifera (Creeping bentgrass): psaA (A1EA08), psaB (A1EA07), psaC (A1EA60)
- Amborella trichopoda: psaA (Q70Y03), psaB (Q70Y04), psaC (Q70XW3)
- Amphidinium carterae (Dinoflagellate): psaA (P58309), psaB (P58383)
- Amphidinium operculatum (Dinoflagellate): psaA (Q9MTQ4)
- Anabaena sp. (strain L31): psaC (P83158)
- Angiopteris evecta (Mule's foot fern) (Polypodium evectum): psaA (Q9MUJ5), psaB (A2T332), psaC (A2T384)
- Anthoceros angustus (Hornwort) (Anthoceros formosae): psaA (Q85B27), psaB (Q85AV8), psaC (Q85AC1)
- Antirrhinum majus (Garden snapdragon): psaB (Q33332)
- Antithamnion sp. (Red alga): psaC (Q06439)
- Arabidopsis thaliana (Mouse-ear cress): psaA (P56766), psaB (P56767), psaC (P62090)
- Arabis hirsuta (Hairy rock-cress) (Turritis hirsuta): psaA (A4QK18), psaB (A4QK17), psaC (A4QK71)
- Araucaria araucana (Monkey-puzzle tree) (Pinus araucana): psaA (Q9MUJ7)
- Asplenium nidus (Bird's nest fern): psaA (Q9MUJ4)
- Atropa belladonna (Belladonna) (Deadly nightshade): psaA (Q8S8X4), psaB (Q8S8X5), psaC (P62091)
- Barbarea verna (Land cress) (Erysimum vernum): psaA (A4QKA5), psaB (A4QKA4), psaC (A4QKF8)
- Bigelowiella natans (Pedinomonas minutissima) (Chlorarachnion sp. (strain CCMP621)): psaA-A (Q06J42), psaB (Q06J40), psaC (Q06J47)
- Buxus microphylla (Littleleaf boxwood) (Japanese boxwood): psaB (A6MM35), psaC (A6MM88)
- Calycanthus floridus var. glaucus (Eastern sweetshrub) (Calycanthus fertilis var. ferax): psaA (Q7YJX2), psaB (Q7YJX3), psaC (Q7HKX2)
- Capsella bursa-pastoris (Shepherd's purse) (Thlaspi bursa-pastoris): psaA (A4QKJ2), psaB (A4QKJ1), psaC (A4QKP6)
- Ceratophyllum demersum (Rigid hornwort) (Coontail): psaC (A8SEF5)
- Chaetosphaeridium globosum (Charophycean green alga) (Herposteiron globosum): psaA (Q8M9W0), psaB (Q8M9V9), psaC (Q8M9U0)
- Chara vulgaris (Common stonewort): psaA (Q1ACL4), psaB (Q1ACL3), psaC (Q1ACE8)
- Chlamydomonas moewusii (Chlamydomonas eugametos): psaB (P36492)
- Chlamydomonas reinhardtii (Chlamydomonas smithii): psaA (P12154), psaB (P09144), psaC (Q00914)
- Chloranthus spicatus (Chulantree) (Nigrina spicata): psaB (A6MMC1), psaC (A6MMH6)
- Chlorella vulgaris (Green alga): psaA (P56341), psaB (P56342), psaC (P56301)
- Chlorokybus atmophyticus (Soil alga): psaA (Q19V91), psaB (Q19V90), psaC (Q19V62)
- Citrus sinensis (Sweet orange) (Citrus aurantium var. sinensis): psaA (Q09MH8), psaB (Q09MH9), psaC (Q09MC5)
- Coffea arabica (Arabian coffee): psaA (A0A335), psaB (A0A334), psaC (A0A386)
- Crocosphaera subtropica (strain ATCC 51142 / BH68) (Cyanothece sp. (strain ATCC 51142)): psaC (B1WYT0)
- Crucihimalaya wallichii (Rock-cress) (Arabidopsis campestris): psaA (A4QKT1), psaB (A4QKT0), psaC (A4QKY5)
- Cucumis sativus (Cucumber): psaA (Q2QD89), psaB (Q4VZN4), psaC (P42046)
- Cuscuta exaltata (Tall dodder): psaC (A8W3G7)
- Cuscuta gronovii (Common dodder) (Epithymum gronovii): psaC (A7M942)
- Cuscuta obtusiflora (Peruvian dodder): psaC (A8W3M8)
- Cuscuta reflexa (Southern Asian dodder): psaC (A7M9B0)
- Cuscuta sandwichiana (Hawaiian dodder) (Grammica sandwichiana): psaB (Q49CB2)
- Cyanidioschyzon merolae (strain NIES-3377 / 10D) (Unicellular red alga): psaA (Q85FY7), psaB (Q85FY6), psaC (Q85G47)
- Cyanidium caldarium (Red alga): psaA (Q9TLQ5), psaB (Q9TLQ6), psaC (O19905)
- Cyanophora paradoxa: psaA (P48112), psaB (P48113), psaC (P31173)
- Cyanothece sp. (strain PCC 7425 / ATCC 29141): psaA (B8HLB2), psaC (B8HRC2)
- Cycas revoluta (Sago palm): psaA (Q9MUK0)
- Cycas taitungensis (Prince sago) (Cycas taiwaniana): psaB (A6H5H1), psaC (A6H5P3)
- Daucus carota (Wild carrot): psaA (Q0G9W2), psaB (Q0G9W3), psaC (Q0G9R1)
- Dioscorea elephantipes (Elephant's foot yam) (Testudinaria elephantipes): psaB (A6MMK6), psaC (A6MMR2)
- Draba nemorosa (Woodland whitlowgrass): psaA (A4QL19), psaB (A4QL18), psaC (A4QL72)
- Drimys granadensis: psaA (Q06GZ7), psaB (Q06GZ8), psaC (Q06GU5)
- Drimys winteri (Winter's bark) (Drimys chilensis): psaA (Q9MUJ9)
- Emiliania huxleyi (Coccolithophore) (Pontosphaera huxleyi): psaA (Q4G3F6), psaB (Q4G3F5), psaC (Q4G3C1)
- Encephalartos lebomboensis (Lebombo cycad): psaA (Q9MUK4)
- Ephedra tweediana (Vining horsetail): psaA (Q9MUJ8)
- Equisetum palustre (Marsh horsetail): psaA (Q9MUJ6)
- Eucalyptus globulus subsp. globulus (Tasmanian blue gum): psaA (Q49KZ8), psaB (Q49KZ9), psaC (Q49KU7)
- Euglena gracilis: psaA (P19430), psaB (P19431), psaC (P31556)
- Ginkgo biloba (Ginkgo) (Maidenhair tree): psaA (Q9MUC0)
- Gloeobacter violaceus (strain ATCC 29082 / PCC 7421): psaA (Q7NFT6), psaB (Q7NFT5), psaC (Q7NG86)
- Gloeothece citriformis (strain PCC 7424) (Cyanothece sp. (strain PCC 7424)): psaA (B7KC47), psaC (B7KFK8)
- Glycine max (Soybean) (Glycine hispida): psaA (Q2PMU3), psaB (Q2PMU2), psaC (Q2PMN3)
- Gnetum gnemon (Spanish joint-fir) (Gnetum acutatum): psaC (Q9MRI1)
- Gnetum parvifolium (Small-leaved jointfir) (Gnetum scandens var. parvifolium): psaB (A6BM24), psaC (A6BM25)
- Gossypium barbadense (Sea Island cotton) (Hibiscus barbadensis): psaA (A0ZZ35), psaB (A0ZZ34), psaC (A0ZZ86)
- Gossypium hirsutum (Upland cotton) (Gossypium mexicanum): psaA (Q2L907), psaB (Q2L903), psaC (Q2L956)
- Gracilaria tenuistipitata var. liui (Red alga): psaA (Q6B8U6), psaB (Q6B8U7), psaC (Q6B8M0)
- Guillardia theta (Cryptophyte) (Cryptomonas phi): psaA (O78508), psaB (O78507), psaC (O78443)
- Helianthus annuus (Common sunflower): psaA (Q1KXV9), psaB (Q1KXW0), psaC (Q1KXQ4)
- Hordeum vulgare (Barley): psaA (A1E9J1), psaB (A1E9J0), psaC (P69416)
- Huperzia lucidula (Shining clubmoss) (Lycopodium lucidulum): psaA (Q5SD06), psaB (Q5SD11), psaC (Q5SCZ7)
- Illicium oligandrum (Star anise): psaB (A6MMU3), psaC (A6MMZ6)
- Ipomoea purpurea (Common morning glory) (Pharbitis purpurea): psaC (A7Y3L3)
- Jasminum nudiflorum (Winter jasmine): psaA (Q06RD1), psaB (Q06RD2), psaC (Q06R79)
- Kryptoperidinium triquetrum (Dinoflagellate) (Heterocapsa triquetra): psaA (Q9XQV3), psaB (Q9XQV2)
- Lactuca sativa (Garden lettuce): psaA (Q332X8), psaB (Q332X9), psaC (Q332S6)
- Lepidium virginicum (Virginia pepperweed): psaA (A4QLA6), psaB (A4QLA5), psaC (A4QLG0)
- Liriodendron tulipifera (Tuliptree) (Tulip poplar): psaA (Q0G9L9), psaB (Q0G9M0), psaC (Q0G9G8)
- Lobularia maritima (Sweet alyssum) (Alyssum maritimum): psaA (A4QLJ4), psaB (A4QLJ3), psaC (A4QLP8)
- Lolium perenne (Perennial ryegrass): psaC (A8Y9D8)
- Lotus japonicus (Lotus corniculatus var. japonicus): psaA (P58310), psaB (P58385), psaC (P62092)
- Marchantia polymorpha (Common liverwort) (Marchantia aquatica): psaA (P06406), psaB (P06408), psaC (P06251)
- Marsilea botryocarpa (Water clover): psaA (Q9MUK1)
- Mastigocladus laminosus (Fischerella sp.): psaA (O52474), psaB (O52475), psaC (O07112)
- Mesostigma viride (Green alga): psaA (Q9MUR8), psaB (Q9MUR7), psaC (Q9MUM9)
- Microchaete diplosiphon (Fremyella diplosiphon): psaC (P0A412)
- Microcystis aeruginosa (strain NIES-843 / IAM M-2473): psaC (B0JJ37)
- Morus indica (Mulberry): psaA (Q09X17), psaB (Q09X18), psaC (Q09WW7)
- Nandina domestica (Heavenly bamboo): psaA (Q09FW1), psaB (Q09FW2), psaC (Q09FQ9)
- Nasturtium officinale (Watercress) (Rorippa nasturtium-aquaticum): psaA (A4QLT3), psaB (A4QLT2), psaC (A4QLY6)
- Nephroselmis olivacea (Green alga): psaA (Q9TKW2), psaB (Q9TKW1), psaC (Q9TKV9)
- Nicotiana sylvestris (Wood tobacco) (South American tobacco): psaA (Q3C1H8), psaB (Q3C1H9), psaC (Q3C1Q3)
- Nicotiana tabacum (Common tobacco): psaA (P06405), psaB (P06407), psaC (P62094)
- Nicotiana tomentosiformis (Tobacco): psaA (Q33C36), psaB (Q33C37), psaC (Q33BX1)
- Nostoc punctiforme (strain ATCC 29133 / PCC 73102): psaA (B2J490), psaC (B2J393)
- Nostoc sp. (strain PCC 7120 / SAG 25.82 / UTEX 2576): psaA (P58576), psaB1 (P58565), psaB2 (Q8YLI4), psaC (P0A410)
- Nostoc sp. (strain PCC 8009): psaC (P0A413)
- Nostoc sp. (strain PCC 9229): psaC (P0A414)
- Nymphaea alba (White water-lily) (Castalia alba): psaA (Q6EW48), psaB (Q6EW49), psaC (Q6EVZ9)
- Oenothera elata subsp. hookeri (Hooker's evening primrose) (Oenothera hookeri): psaA (Q9MTN8), psaB (Q9MTN7), psaC (P62093)
- Olimarabidopsis pumila (Dwarf rocket) (Arabidopsis griffithiana): psaA (A4QJT3), psaB (A4QJT2), psaC (A4QJY3)
- Oltmannsiellopsis viridis (Marine flagellate) (Oltmannsiella viridis): psaA (Q20EW6), psaB (Q20EW7), psaC (Q20EY7)
- Oryza nivara (Indian wild rice) (Oryza sativa f. spontanea): psaA (Q6ENH4), psaB (Q6ENH5), psaC (Q6ENA6)
- Oryza sativa (Rice): psaA (P0C353), psaB (P0C356), psaC (P0C359)
- Oryza sativa subsp. indica (Rice): psaA (P0C354), psaB (P0C357), psaC (P0C360)
- Oryza sativa subsp. japonica (Rice): psaA (P0C355), psaB (P0C358), psaC (P0C361)
- Ostreococcus tauri (Marine green alga): psaA (Q0P3K1), psaB (Q0P3K2), psaC (Q0P3P1)
- Panax ginseng (Korean ginseng): psaA (Q68S06), psaB (Q68S07), psaC (Q68RV5)
- Parasynechococcus marenigrum (strain WH8102): psaA (Q7U4E4), psaB (Q7U4E5), psaC (P0A418)
- Pelargonium hortorum (Common geranium) (Pelargonium inquinans x Pelargonium zonale): psaA (Q06FW5), psaB (Q06FW4), psaC (Q06FQ3)
- Phaeodactylum tricornutum (strain CCAP 1055/1): psaA (A0T0L9), psaB (A0T0M7), psaC (A0T0L2)
- Phalaenopsis aphrodite subsp. formosana (Moth orchid): psaA (Q3BAP0), psaB (Q3BAP1), psaC (Q3BAH7)
- Phaseolus vulgaris (Kidney bean) (French bean): psaA (A4GG97), psaB (A4GG98), psaC (A4GGE7)
- Phlegmariurus squarrosus (Rock tassel fern) (Lycopodium squarrosum): psaA (Q9MUJ1)
- Physcomitrium patens (Spreading-leaved earth moss) (Physcomitrella patens): psaA (Q8MFA3), psaB (Q8MFA2), psaC (Q6YXQ2)
- Picosynechococcus sp. (strain ATCC 27264 / PCC 7002 / PR-6) (Agmenellum quadruplicatum): psaA (P17154), psaB (P17155), psaC (P31087)
- Pinus koraiensis (Korean pine): psaA (Q85WX3), psaB (Q85WX0), psaC (Q85WU9)
- Pinus thunbergii (Japanese black pine) (Pinus thunbergiana): psaA (P41639), psaB (P41640), psaC (P41649)
- Piper cenocladum (Ant piper): psaA (Q06GR0), psaB (Q06GR1), psaC (Q06GK6)
- Pisum sativum (Garden pea) (Lathyrus oleraceus): psaA (P05310), psaB (P05311), psaC (P10793)
- Platanus occidentalis (Sycamore) (American plane tree): psaA (Q09G46), psaB (Q09G47), psaC (Q09FZ5)
- Pleurastrum terricola (Filamentous green alga) (Leptosira terrestris): psaC (A6YGC0)
- Populus alba (White poplar): psaA (Q14FF7), psaB (Q14FF8), psaC (Q14FA7)
- Populus trichocarpa (Western balsam poplar) (Populus balsamifera subsp. trichocarpa): psaA (A4GYR0), psaB (A4GYQ9), psaC (A4GYW7)
- Porphyra purpurea (Red seaweed) (Ulva purpurea): psaA (P51284), psaB (P51285), psaC (P51374)
- Prochlorococcus marinus (strain AS9601): psaA (A2BTA0), psaB (A2BT99), psaC (A2BTI9)
- Prochlorococcus marinus (strain MIT 9211): psaA (A9BCK8), psaC (A9BD50)
- Prochlorococcus marinus (strain MIT 9215): psaC (A8G7B3)
- Prochlorococcus marinus (strain MIT 9301): psaA (A3PF14), psaB (A3PF13), psaC (A3PF98)
- Prochlorococcus marinus (strain MIT 9303): psaA (A2CC73), psaB (A2CC72), psaC (A2CCX5)
- Prochlorococcus marinus (strain MIT 9312): psaA (Q318L9), psaB (Q318M0), psaC (Q318D4)
- Prochlorococcus marinus (strain MIT 9313): psaA (Q7V510), psaB (Q7V511), psaC (Q7V4J7)
- Prochlorococcus marinus (strain MIT 9515): psaA (A2BYP9), psaB (A2BYP8), psaC (A2BYZ1)
- Prochlorococcus marinus (strain NATL1A): psaA (A2C4V3), psaB (A2C4V4), psaC (A2C555)
- Prochlorococcus marinus (strain NATL2A): psaA (Q46IV6), psaB (Q46IV5), psaC (Q46IK4)
- Prochlorococcus marinus (strain SARG / CCMP1375 / SS120): psaA (Q9L4N4), psaB (Q9RDV0), psaC (Q7V9R1)
- Prochlorococcus marinus subsp. pastoris (strain CCMP1986 / NIES-2087 / MED4): psaA (Q9RC08), psaB (Q9RC07), psaC (Q7UZQ1)
- Prochlorothrix hollandica: psaA (Q9AL93), psaB (P58387)
- Pseudoroegneria spicata (Bluebunch wheatgrass) (Agropyron spicatum): psaC (A1YV27)
- Psilotum nudum (Whisk fern) (Lycopodium nudum): psaA (Q9MUJ2), psaB (P58765), psaC (P58870)
- Pyropia yezoensis (Susabi-nori) (Porphyra yezoensis): psaA (Q1XDK4), psaB (Q1XDK3), psaC (Q1XDB3)
- Rhodomonas salina (Pyrenomonas salina): psaB (A6MVZ6), psaC (A6MVS8)
- Rippkaea orientalis (strain PCC 8801 / RF-1) (Cyanothece sp. (strain PCC 8801)): psaA (B7K5Y2), psaC (B7K3K1)
- Saccharum hybrid (Sugarcane): psaA (Q6L398), psaB (Q6L399), psaC (Q6L3D9)
- Saccharum officinarum (Sugarcane): psaA (Q6ENW3), psaB (Q6ENW4), psaC (Q6ENP6)
- Secale cereale (Rye): psaC (A1YV30)
- Selaginella uncinata (Blue spike-moss) (Lycopodium uncinatum): psaB (Q2WGC5)
- Sequoia sempervirens (California redwood) (Taxodium sempervirens): psaA (Q9MUK3)
- Skeletonema costatum (Marine centric diatom) (Melosira costata): psaC (O96804)
- Solanum bulbocastanum (Ornamental nightshade): psaA (Q2MII7), psaB (Q2MII8), psaC (Q2MID6)
- Solanum lycopersicum (Tomato) (Lycopersicon esculentum): psaA (Q2MIA0), psaB (Q2MIA1), psaC (Q2MI49)
- Solanum tuberosum (Potato): psaA (Q27S50), psaB (Q27S51), psaC (Q2VEC9)
- Sorghum bicolor (Sorghum) (Sorghum vulgare): psaA (Q9T2L6), psaB (A1E9S3), psaC (A1E9X5)
- Spinacia oleracea (Spinach): psaA (P06511), psaB (P06512), psaC (P10098)
- Staurastrum punctulatum (Green alga) (Cosmoastrum punctulatum): psaA (Q32RS3), psaB (Q32RS4), psaC (Q32S09)
- Stigeoclonium helveticum (Green alga): psaA (Q06SE0), psaB (Q06SF0), psaC (Q06SI8)
- Synechococcus elongatus: psaA (P0A406), psaB (P0A408), psaC (P0A416)
- Synechococcus elongatus (strain ATCC 33912 / PCC 7942 / FACHB-805) (Anacystis nidulans R2): psaA (Q31LJ0), psaB (Q31LJ1), psaC (Q31QV2)
- Synechococcus sp. (strain ATCC 27144 / PCC 6301 / SAUG 1402/1) (Anacystis nidulans): psaA (Q5N0D6), psaB (Q5N0D5), psaC (P31085)
- Synechococcus sp. (strain CC9311): psaA (Q0ID48), psaB (Q0ID47), psaC (Q0IDV2)
- Synechococcus sp. (strain CC9605): psaA (Q3AMS5), psaB (Q3AMS4), psaC (Q3ANC9)
- Synechococcus sp. (strain CC9902): psaA (Q3AUT5), psaB (Q3AUT6), psaC (Q3B0I2)
- Synechococcus sp. (strain JA-2-3B'a(2-13)) (Cyanobacteria bacterium Yellowstone B-Prime): psaA (Q2JQ89), psaB (Q2JQ90), psaC (Q2JNW5)
- Synechococcus sp. (strain JA-3-3Ab) (Cyanobacteria bacterium Yellowstone A-Prime): psaA (Q2JRV0), psaB (Q2JRU9), psaC (Q2JWZ0)
- Synechococcus sp. (strain RCC307): psaC (A5GQ77)
- Synechococcus sp. (strain WH7803): psaA (Q9R6U0), psaB (Q9R6T9), psaC (A5GI59)
- Synechococcus sp. (strain WH8103): psaC (P0A419)
- Synechocystis sp. (strain ATCC 27184 / PCC 6803 / Kazusa): psaA (P29254), psaB (P29255), psaC (P32422)
- Tetradesmus obliquus (Green alga) (Acutodesmus obliquus): psaA (Q1KVY3), psaB (Q1KVS5), psaC (Q1KVW1)
- Thalassiosira pseudonana (Marine diatom) (Cyclotella nana): psaA (A0T0M8), psaB (A0T0M9), psaC (A0T0W4)
- Thermostichus vulcanus (Synechococcus vulcanus): psaA (P25936), psaB (P0A409), psaC (P0A417)
- Thermosynechococcus vestitus (strain NIES-2133 / IAM M-273 / BP-1): psaA (P0A405), psaB (P0A407), psaC (P0A415)
- Torreya californica (California nutmeg): psaA (Q9MUJ0)
- Trichodesmium erythraeum (strain IMS101): psaA (Q10VT7), psaB (Q10VT8), psaC (Q119B1)
- Trichormus variabilis (strain ATCC 29413 / PCC 7937) (Anabaena variabilis): psaA (Q44550), psaB1 (P31088), psaB2 (Q3MA04), psaC (P0A411)
- Trieres chinensis (Marine centric diatom) (Odontella sinensis): psaA (P49479), psaB (P49480), psaC (P49477)
- Triticum aestivum (Wheat): psaA (P58311), psaB (P58386), psaC (P69415)
- Tupiella akineta (Green alga) (Pseudendoclonium akinetum): psaA (Q3ZJ07), psaB (Q3ZIZ3), psaC (Q3ZJ03)
- Vitis vinifera (Grape): psaA (Q0ZJ20), psaB (Q0ZJ21), psaC (Q0ZIW7)
- Welwitschia mirabilis (Tree tumbo) (Welwitschia bainesii): psaA (Q9MUK2), psaC (B2Y205)
- Zea mays (Maize): psaA (P04966), psaB (P04967), psaC (P11601)
- Zygnema circumcarinatum (Green alga): psaA (Q32RG8), psaB (Q32RG9), psaC (Q32RM0)
